Dexamethasone (part 1 of 7)
Rattus norvegicus, Comparative Toxicogenomics Database, MeSH D003907

Dexamethasone results in decreased expression of mRNA:
- Aco2, Ank1, Apln, Asah2, Atcay, B4galt6, Basp1, Bcl3, Bcr, Bhlhe41, C1qtnf3, Ca4, Camk4, Cckbr, Ccnb1, Cdca7, Cdh13, Cdkn3, Cib2, Cln6, Cntn1, Col15a1, Col3a1, Col5a2, Col5a3, Col6a3, Copb2, Cpa1, Cpe, Crisp1, Dbh, Degs1, Epha7, Espl1, Evl, Fbp2, Fdx1, Fgfr2, Foxg1, Galnt16, Gamt, Gfra1, Gnaz, Gng3, Gpr37, Grin2b, Grin3b, Grk6, Guca1a, Hao1, Homer1, Hopx, Hps1, Igfbp5, Igsf1, Igsf10, Irs1, Itsn1, Jade1, Kcnab1, Kcnn4, Kif1a, Lalba, Lama5, Lhx2, Loxl1, Lsm7, Map2k6, Mbl2, Mcam, Mcoln2, Me1, Mfap5, Mrtfa, Mtus1, Nbl1, Nell2, Neu2, Nid2, Npr1, Nr2f1, Pcbd1, Pcbp3, Pcp4, Pfkl, Pim1, Pip4k2a, Plin1, Plk4, Prim2, Prkag2, Psap, Psat1, Rab3d, Ralgps2, RT1-N1, Scn8a, Serpinb1a, Sfxn5, Slc4a1, Slco1b2, Smoc2, Sox11, Spon1, Synpr, Tbx3, Timp2, Tjap1, Tnfsf11, Trpv2, Vangl1, Vasp, Wnt4, Zic4, Zfp689, Zp3 (PMID 20032058)
- Acot7, Acta2, Adam17, Adgrl2, Casp2, Ccnd2, Cdk1, Clcn4, Col1a1, Col5a1, Dbp, Erp29, Ets1, Exoc2, Fn1, Galnt5, H2-AB1, Hbegf, Hk2, Hmgb2, Hsd17b12, Igf1, Il15, Inha, Lta4h, Lum, Nos3, Notch1, Odc1, Pdyn, Plcd4, Ptgr1, RT1-DOa, Scd, Serpine2, Sgk1, Slc25a1, Srpx, Tagln, Tfrc, Tubb5, Wfdc1 (PMID 14618091)
- Alpl, Bmp2k, Bmper, Bmpr1b, Bmpr2, Cebpb, Flna, Foxc2, Fzd1, Fzd2, Fzd5, Fzd8, Grem1, Grem2, Lrp5, Lrp6, Mapk8, Mapk9, Nfatc4, Prdm16, Sp7, Tgfb1, Tgfb2, Tgfb3, Wnt1, Wnt5a (PMID 38971901)
- Acadm, Acly, Acsl1, Cat, Clu, Cyb5r3, Fabp1, Fads1, Fgb, Gadd45a, Gjb1, Gstm3, Krt8, Lgals3, Lipc, Mir16-2, Mug1, Myc, Otc, S100a9, Tnfrsf1a, Tp53, Ttr (PMID 17522070)
- Mir1224, Mir1247, Mir130a, Mir130b, Mir139, Mir150, Mir200b, Mir210, Mir224, Mir449a, Mir487b, Mir543, Mir6318, Mir666, Sirt1, Sox2 (PMID 33619658)
- Bdnf, Cdc42, Cdk2, Creb1, Grin1, Ntrk2, Rac1, Rhoa, Syn1 (PMID 29111458)
- Cyp1a2, Cyp2a2, Cyp2b3, Cyp4f6, Ehhadh, Gpx1, Slc10a1, Sult1e1 (PMID 11328961)
- Cyp7a1, Hnf1a, Hnf4a, Nr1h3, Nr1h4, Nr5a2 (PMID 20888898)
- A2m, Acox1, Ccnd1, Gstt1, Rgn (PMID 12971794)
- Agtr2, Gdnf, Nphs1, Nphs2, Ret (PMID 30359671)
- Cyp11b1, Hsd3b3, Insl3, Lhcgr, Scarb1 (PMID 33983380)
- Ins2, Isl1, Neurod1, Nkx2-2, Pax4 (PMID 32791177)
- ABCB1, Abcg2, Hsd17b2, Ppara (PMID 20607812)
- Acan, Akt1, Akt2, Col2a1 (PMID 35148621)
- Asic1, Asic2, Asic3, Calca (PMID 11588175)
- Bmp2, Bmpr1a, Runx2, Tnfrsf11b (PMID 27387537)
- Cnp, Igf1r, Igfbp2, Igfbp6 (PMID 19853640)
- Gck, Kcnj11, Nkx6-1, Slc2a2 (PMID 31778773)
- Abcc2, Abcc3, Cyp3a9 (PMID 15102944)
- Abcc4, Slc22a7, Slc22a8 (PMID 19922765)
- Calb1, Trpm6, Trpv5 (PMID 14978156)
- Cdh1, Gja1, Ocln (PMID 36790081)
- Ces1e, Ces2, Ces1d (PMID 10640517)
- Cyp11a1, Cyp17a1, Hsd3b1 (PMID 29902490)
- Cyp4a8, Gstp1, Nr0b2 (PMID 20832446)
- Ins1, Mafa, Pdx1 (PMID 25851902)
- Kpna1, Kpna3, Kpna5 (PMID 16906019)
- Adrb2, Nr2c1 (PMID 21804312)
- Areg, Il6 (PMID 12837037)
- Avp, Pomc (PMID 32445661)
- Cdkn1b, Foxl2 (PMID 34537908)
- Cyp21a1, Nr5a1 (PMID 35246761)
- Fas, Faslg (PMID 11778176)
- Gcg, Jun (PMID 12524409)
- Glud1, Grid2 (PMID 32494933)
- Hmgcr, Ldlr (PMID 32234517)
- Slc17a7, Slc1a1 (PMID 31518422)
- Abcb1a (PMID 17324141)
- Abcc6 (PMID 16260000)
- Amy2a3 (PMID 27427493)
- Bcl2 (PMID 19080409)
- Ctnnb1 (PMID 20501703)
- Cyp8b1 (PMID 10393316)
- Fgf19 (PMID 29222744)
- Fos (PMID 9042522)
- Gch1 (PMID 11368234)
- Gh1 (PMID 15240998)
- Gpnmb (PMID 15763343)
- Gsta2 (PMID 11502894)
- Hcar2 (PMID 27478807)
- Hdc (PMID 17075268)
- Icam1 (PMID 11557319)
- Nos2 (PMID 8666049)
- Ptafr (PMID 10447766)
- Ptgs2 (PMID 10588920)
- Sparc (PMID 9232954)
- Star (PMID 22615892)
- Syt7 (PMID 21888768)
- Th (PMID 11072875)
- Vdr (PMID 20006981)

Dexamethasone results in increased expression of mRNA:
- Abca1, Abhd1, Acsl4, Adh1c, Akr1c8, Angptl4, Aox1, Apoc3, Art1, Art5, Ass1, Birc3, C4a, Capn2, Cdkn1a, Cebpd, Chrnd, Cidea, Cnksr1, Cp, Creg1, Csrp3, Ddit4, Dgat2, Eif4ebp1, Eif4g3, Fah, Fkbp5, Foxo1, Gabrr2, Gadd45b, Gnmt, Golm1, Gpnmb, Gpx3, Gstm5, Iah1, Ift81, Igfbp3, Il6r, Ltbp2, Map1b, Map1lc3b, Mbnl1, Mc5r, Mcl1, Mrps27, Myh14, Nfe2l1, Nfkbia, Nol3, Nr1h3, Nrxn2, Per1, Pfn2, Phlda3, Pik3r1, Pim3, Pla2g1b, Plcd3, Por, Ppib, Psmd8, Ptgs1, Ptprr, Rhob, Rnf138, Ryk, S100a9, Sdc4, Sesn1, Sgms1, Slc15a4, Slc22a4, Slc28a2, Slc2a5, Slc30a2, Slc7a6, St3gal2, Tigd3, Tinagl1, Trim63, Ube2j1, Xdh, Zfp36, Zscan25 (PMID 20032058)
- Ampd3, Aqp7, Arg2, Atp2a1, Cd24, Cd36, Ckb, Ctsl, Cyp2e1, Dbp, Ephx2, Fdft1, Gas5, H19, Hmgcs2, Inha, Myh1, Myl1, Ndrg4, Pla2g2a, Ptgds (PMID 14618091)
- Apoa1, Apoa4, Cyp1a1, Cyp2b1, Cyp2b2, Cyp2d4, Cyp3a18, Gsta2, Gstm1, Sult1a1, Sult2a1, Sult2a6, UGT1A6, Ugt2b1 (PMID 11328961)
- Aldoa, Calu, Ccng1, Ceacam1, Fasn, Gck, Hibadh, Hspa1a, Igfbp1, Odc1 (PMID 17522070)
- Bmp1, Ctnnb1, Fzd4, Lpl, Ror1, Ror2, Spp1 (PMID 38971901)
- Mir134, Mir193, Mir20b, Mir6321, Mir708, Mir742, Mir98 (PMID 33619658)
- Agtr1a, Ep300, Grm1, Hmgb1, Tlr4 (PMID 32494933)
- Comt, Decr1, Hmgcr, Hmgcs1, Mt1a (PMID 16962226)
- Abcb11, Cyp2d1, Cyp3a2, UGT1A7 (PMID 19118567)
- Adora3, Gnai2, Gnai3, Gnas (PMID 7730645)
- Gad1, Hdac2, Vamp1, Vamp2 (PMID 31518422)
- Abcb4, Abcc2, Slco1a4 (PMID 12429353)
- Adipoq, Dlk1, Lep (PMID 23166830)
- Alb, Cps1, Cyp7a1 (PMID 15965953)
- Cebpa, Hnf4a, Onecut1 (PMID 12837037)
- Col4a1, Fn1, Tgfb1 (PMID 35143883)
- mt-Co1, mt-Co2, mt-Co3 (PMID 7491922)
- Dgcr8, Dicer1, Mir148a (PMID 32234517)
- G6pc1, Ppargc1a, Selenop (PMID 18972406)
- Gsta5, Ugt2b15, UGT2B17 (PMID 21146967)
- Hmox1, Hmox2, Nos1 (PMID 21986892)
- Nr1i2, Nr1i3, Ugt1a1 (PMID 15102944)
- Ahr, CYP3A4 (PMID 20035846)
- Cebpb, Pparg (PMID 14568882)
- Cyp3a2, Ugt2b (PMID 20607812)
- Elavl1, Hnrnpd (PMID 21804312)
- Erbb4, Nrg1 (PMID 34189720)
- Gabrb1, Gabrb2 (PMID 32445661)
- Glp1r, Sftpa1 (PMID 23354098)
- Kcna5, Sgk1 (PMID 15793248)
- Nos2, Nos3 (PMID 10484530)
- Nr3c2, Tbx2 (PMID 36790081)
- Scnn1b, Scnn1g (PMID 12682491)
- Abcb1a (PMID 19958760)
- Abcb1b (PMID 17324141)
- Ace (PMID 15932931)
- Adrb2 (PMID 9074950)
- Arnt (PMID 19615983)
- Bax (PMID 19080409)
- Ccl2 (PMID 18234956)
- Ces2 (PMID 15794950)
- Crh (PMID 18819432)
- Cyp1a2 (PMID 15607757)
- Cyp3a23-3a1 (PMID 10329507)
- Cyp3a9 (PMID 19562681)
- Cyp4a3 (PMID 20832446)
- Des (PMID 30359671)
- Dusp1 (PMID 25851902)
- Errfi1 (PMID 1472065)
- F2r (PMID 11733402)
- Fbxo32 (PMID 18436443)
- Ghrh (PMID 17090972)
- Grin2b (PMID 29111458)
- Gstm2 (PMID 1394205)
- Hal (PMID 32741898)
- Hdac5 (PMID 35246761)
- Hdac7 (PMID 29902490)
- Hsd11b2 (PMID 19490994)
- Kcnk2 (PMID 21069514)
- Kpna6 (PMID 16906019)
- Mir17 (PMID 34537908)
- Mstn (PMID 12721153)
- Mt2 (PMID 2771874)
- Myc (PMID 11426834)
- Myh6 (PMID 10942214)
- Ngf (PMID 1996081)
- Npy (PMID 1671012)
- Nr3c1 (PMID 10463946)
- Orm1 (PMID 15661831)
- Pam (PMID 10347250)
- Pck1 (PMID 1371108)
- Pdk4 (PMID 20181797)
- Ppara (PMID 11701232)
- Sephs2 (PMID 19576170)
- Serpinf1 (PMID 15051476)
- Sftpb (PMID 11792629)
- Slc10a1 (PMID 20888898)
- Sstr3 (PMID 31778773)
- Sult1b1 (PMID 26739637)
- Tat (PMID 16267830)
- Timp1 (PMID 16718785)
- Tnfsf11 (PMID 27387537)
- Ucp3 (PMID 17884810)

Dexamethasone results in increased expression of protein:
- Alb, Apob, Cat, Cebpa, Cyp2e1, G6pc1, Hnf4a, Rxra, Syp, Tf (PMID 15965953)
- Abcc2, Cyp3a2, Slco1a4 (PMID 15258109)
- Ace, Agtr1a, Hmgb1 (PMID 32494933)
- Dlg4, Erbb4, Nrg1 (PMID 34189720)
- Htr1a, Htr2a, Slc6a4 (PMID 16160705)
- Slc12a1, Slc12a3, Slc9a3 (PMID 18400872)
- Abcb1a, Abcb1b (PMID 19958760)
- Cebpb, Pparg (PMID 14568882)
- CYP1D1, Cyp2c6 (PMID 19788401)
- Dbh, Th (PMID 14550852)
- Ddit4, Eif4ebp1 (PMID 20032058)
- Gsdmd, Nlrp3 (PMID 38286393)
- ABCB1 (PMID 17015168)
- Abcc3 (PMID 15908472)
- Adora3 (PMID 7730645)
- Atg14 (PMID 33359579)
- Bak1 (PMID 30506661)
- Bax (PMID 19080409)
- Bcl2 (PMID 11319611)
- Bcl2l1 (PMID 10200566)
- Cd163 (PMID 17410599)
- Cdkn1a (PMID 9442036)
- Ces2 (PMID 15794950)
- Cpn1 (PMID 10485340)
- Cyp2c11 (PMID 19041297)
- Cyp3a23-3a1 (PMID 10640517)
- Dusp1 (PMID 27645309)
- Ep300 (PMID 36790081)
- Errfi1 (PMID 15556944)
- F2r (PMID 11733402)
- Foxo1 (PMID 21094144)
- Gad1 (PMID 32445661)
- Gja1 (PMID 15685554)
- Gsta2 (PMID 15870285)
- Hdac2 (PMID 31518422)
- Hdac5 (PMID 35246761)
- Hdac7 (PMID 29902490)
- Kcnk2 (PMID 21069514)
- Lamp1 (PMID 28552552)
- Lep (PMID 15824971)
- Mstn (PMID 12721153)
- Nfkbia (PMID 15963473)
- Ngf (PMID 1996081)
- Nos2 (PMID 7529313)
- Nr1i2 (PMID 18332045)
- Nr1i3 (PMID 18473823)
- Nr2f2 (PMID 22615892)
- Nr3c1 (PMID 15661831)
- Pck1 (PMID 23166830)
- Pdk4 (PMID 20181797)
- Ptgs2 (PMID 18650268)
- Serpine1 (PMID 3127913)
- Sgk1 (PMID 15793248)
- Slc22a7 (PMID 19922765)
- Slc30a2 (PMID 20133611)
- Tat (PMID 2882798)
- Timp1 (PMID 16718785)
- Tnfsf11 (PMID 27387537)
- Trh (PMID 9681491)
- Usp3 (PMID 14561216)
- Xdh (PMID 12826072)

Dexamethasone results in decreased expression of protein:
- Acan, Col1a1, Col2a1, Igf1, Igf1r, Irs1 (PMID 35148621)
- Bglap, Bmp2, Bmpr1a, Runx2, Tnfrsf11b (PMID 27387537)
- Ces1e, Ces2, Ces1d (PMID 10640517)
- Fas, Faslg, Tnf (PMID 11778176)
- Abcc3, Abcc4 (PMID 19922765)
- Agtr2, Nphs1 (PMID 30359671)
- Bdnf, Mki67 (PMID 29111458)
- Ccnd1, Sqstm1 (PMID 33359579)
- Cdkn1b, Foxl2 (PMID 34537908)
- Gad2, Pvalb (PMID 34189720)
- Hmgcr, Ldlr (PMID 32234517)
- Mapk14, Ppargc1a (PMID 21094144)
- Sirt1, Sox2 (PMID 33619658)
- Sp7, Wnt5a (PMID 38971901)
- Ahr (PMID 9804617)
- Alpl (PMID 28363435)
- Bcl2 (PMID 19080409)
- Bcl2l1 (PMID 30506661)
- Chat (PMID 29524569)
- Ctnnb1 (PMID 18467435)
- Cyp2e1 (PMID 11181506)
- Fabp1 (PMID 16924418)
- Gja1 (PMID 36790081)
- Gsta2 (PMID 15870285)
- Hpgd (PMID 6421564)
- Map2 (PMID 11311531)
- Nos3 (PMID 20068362)
- Nppa (PMID 2965178)
- Nr5a1 (PMID 35246761)
- Pomc (PMID 32445661)
- Pparg (PMID 38286393)
- Ptgs2 (PMID 17562850)
- Scarb1 (PMID 12475377)
- Slc10a1 (PMID 15258109)
- Slco1a1 (PMID 15908472)
- Star (PMID 29902490)
- Vegfa (PMID 19967395)

Dexamethasone affects the expression of mRNA:
- Abcc3, Abcc6, Aldh1a1, Aldh1b1, Apoa1, Apoa4, Cd36, Ces2, Cyp1a2, Cyp2a1, Cyp2a2, Cyp2b15, Cyp2b2, Cyp2c11, Cyp2c13, Cyp3a18, Cyp3a2, Cyp51, Fmo1, Gpx1, Gsta2, Gstm2, Hpgds, Hsd11b1, Hsd17b1, Hsd17b7, Lss, Olah, Scd2, Slc10a2, Slc13a3, Slc27a2, Slc2a5, Slc39a1, Slc6a1, Slco1a4, Sult1a1, Sult1c3, Sult1c2, Sult2a1, Top2a, Ugt1a2, Ugt2a1, Ugt2a3, Ugt2b1 (PMID 15102944)
- Apob, Scarb1 (PMID 32234517)
- Il6, Mmp9 (PMID 18379247)
- Tgfb1, Tnf (PMID 18234956)
- AGTR1 (PMID 30359671)
- Creb1 (PMID 21804312)
- Runx2 (PMID 24239970)

Dexamethasone results in increased activity of protein:
- Gba1, Ugcg (PMID 9101438)
- Ache (PMID 21986892)
- Acp5 (PMID 27387537)
- Aifm1 (PMID 16403471)
- Avp (PMID 3346065)
- Casp3 (PMID 11137978)
- Cat (PMID 15353912)
- Cyp1a1 (PMID 17690134)
- Cyp3a23-3a1 (PMID 19118567)
- Gpt (PMID 35866224)
- Lpl (PMID 12906939)
- Nfkb1 (PMID 10200566)
- Nr1i2 (PMID 23439660)
- Nr3c1 (PMID 15870285)
- Por (PMID 19788401)
- Rb1 (PMID 19158320)
- Tat (PMID 15698539)

Dexamethasone affects the expression of protein:
- F2, Plau, Plg (PMID 10485340)
- F2r, Maoa, Maob (PMID 19969022)
- Il6, Mmp9, Tnf (PMID 18379247)
- Apob, Scarb1 (PMID 32234517)
- Nos2 (PMID 12604694)
- Sp7 (PMID 20717928)

Dexamethasone results in decreased activity of protein:
- Ace (PMID 1659346)
- Casp3 (PMID 10200566)
- Cat (PMID 11114198)
- G6pd (PMID 15895680)
- Hdc (PMID 17075268)
- Nos2 (PMID 9306416)
- Nr1i3 (PMID 23899473)
- Plat (PMID 3127913)
- Tgfb1 (PMID 11238185)

Dexamethasone results in decreased phosphorylation of protein:
- Mapk1, Mapk3 (PMID 27645309)
- Akt1 (PMID 15187100)
- Foxo1 (PMID 20181797)
- Prkacb (PMID 20032058)
- Rb1 (PMID 9442036)

Dexamethasone results in increased phosphorylation of protein:
- Fyn, Lyn, Src (PMID 15187100)
- Nr3c1 (PMID 22465009)
- Stat1 (PMID 30506661)

Dexamethasone results in increased secretion of protein:
- Alb (PMID 15965953)
- Ren (PMID 3074918)
- Selenop (PMID 18972406)
- Tshb (PMID 9681491)

Dexamethasone binds to protein:
- Ar (PMID 14565775)
- Nr1i2 (PMID 19562681)
- Nr3c1 (PMID 16507850)
- Nr3c2 (PMID 21281618)

Dexamethasone affects the localization of protein:
- Ctnnb1 (PMID 20501703)
- Foxo1 (PMID 20181797)
- Nr3c1 (PMID 11333185)
- Nr4a1 (PMID 16403471)

Dexamethasone results in increased expression of mRNA alternative form:
- Bcl2l1 (PMID 11319611)
- Ppara (PMID 23825665)
- Sult2b1 (PMID 26739637)

Dexamethasone results in increased cleavage of protein:
- Casp3, Casp9 (PMID 30506661)
- Casp1 (PMID 38286393)

Dexamethasone results in increased ubiquitination of protein:
- Ccnd1 (PMID 16707792)
- Gsk3b (PMID 24451375)

Dexamethasone affects the phosphorylation of protein:
- Gys1 (PMID 18328801)
- Mapk8 (PMID 18234956)

Dexamethasone results in decreased expression of:
- Pnmt (PMID 6256527)
- Smad5 (PMID 20079400)

Dexamethasone results in decreased secretion of protein:
- Amh (PMID 34537908)

Dexamethasone results in increased expression of protein alternative form:
- Bcl2l1 (PMID 11319611)

Dexamethasone results in decreased acetylation of exon:
- Bdnf (PMID 31518422)

Dexamethasone results in increased degradation of protein:
- Ccnd1 (PMID 16707792)

Dexamethasone results in increased expression of:
- Cyp2c11 (PMID 15890479)

Dexamethasone results in decreased acetylation of protein:
- Foxo1 (PMID 20181797)

Dexamethasone results in decreased susceptibility to protein:
- Ins1 (PMID 23166830)

Dexamethasone results in increased acetylation of promoter:
- Tbx2 (PMID 36790081)

Interactions in context:
- Testosterone inhibits the reaction [Dexamethasone results in increased expression of ABCA1 mRNA] (PMID 20032058)
- Dexamethasone inhibits the reaction [Lipopolysaccharides results in decreased expression of ABCB1A mRNA] (PMID 15205389)
- Dexamethasone inhibits the reaction [Lipopolysaccharides results in increased expression of ABCB1B mRNA] (PMID 15205389)
- Dexamethasone inhibits the reaction [Lipopolysaccharides results in increased expression of ABCC1 mRNA] (PMID 15205389)
- Testosterone inhibits the reaction [Dexamethasone results in increased expression of ABCC2 mRNA] (PMID 20032058)
- Dexamethasone inhibits the reaction [Lipopolysaccharides results in increased expression of ABCC3 mRNA] (PMID 15205389)
- Testosterone inhibits the reaction [Dexamethasone results in increased expression of ABHD1 mRNA] (PMID 20032058)
- [Lithium Chloride co-treated with Pilocarpine] affects the reaction [Dexamethasone results in increased expression of ACE mRNA] (PMID 32494933)
- [Lithium Chloride co-treated with Pilocarpine] affects the reaction [Dexamethasone results in increased expression of ACE protein] (PMID 32494933)
- Mifepristone inhibits the reaction [Dexamethasone results in increased expression of ACE mRNA] (PMID 15932931, 32494933)
- Acetylcarnitine inhibits the reaction [Dexamethasone results in decreased activity of ACHE protein] (PMID 21986892)
- Acetylcarnitine inhibits the reaction [Dexamethasone results in increased activity of ACHE protein] (PMID 21986892)
- [Dexamethasone co-treated with Ascorbic Acid] results in increased expression of ACHE mRNA (PMID 27019979)
- [Dexamethasone co-treated with Ascorbic Acid] results in increased expression of and results in increased activity of ACHE protein (PMID 27019979)
- Melatonin inhibits the reaction [Dexamethasone results in decreased activity of ACHE protein] (PMID 21986892)
- Melatonin inhibits the reaction [Dexamethasone results in increased activity of ACHE protein] (PMID 21986892)
- Testosterone inhibits the reaction [Dexamethasone results in decreased expression of ACO2 mRNA] (PMID 20032058)
- Alendronate inhibits the reaction [Dexamethasone results in increased activity of ACP5 protein] (PMID 27387537)
- caffeic acid phenethyl ester inhibits the reaction [Dexamethasone results in increased activity of ACP5 protein] (PMID 28363435)
- ginsenoside Rg3 inhibits the reaction [Dexamethasone results in increased activity of ACP5 protein] (PMID 27387537)
- Testosterone inhibits the reaction [Dexamethasone results in increased expression of ACSL4 mRNA] (PMID 20032058)
- [1-Methyl-3-isobutylxanthine co-treated with Dexamethasone co-treated with INS protein] inhibits the reaction [TGFB1 protein results in increased expression of ACTA2 mRNA] (PMID 26739621)
- [1-Methyl-3-isobutylxanthine co-treated with Dexamethasone co-treated with INS protein] inhibits the reaction [TGFB1 protein results in increased expression of ACTA2 protein] (PMID 26739621, 29535048)
- PTPN1 protein inhibits the reaction [[1-Methyl-3-isobutylxanthine co-treated with Dexamethasone co-treated with INS protein] inhibits the reaction [TGFB1 protein results in increased expression of ACTA2 mRNA]] (PMID 26739621)
- PTPN1 protein inhibits the reaction [[1-Methyl-3-isobutylxanthine co-treated with Dexamethasone co-treated with INS protein] inhibits the reaction [TGFB1 protein results in increased expression of ACTA2 protein]] (PMID 26739621)
- SENP2 protein promotes the reaction [[1-Methyl-3-isobutylxanthine co-treated with Dexamethasone co-treated with INS protein] inhibits the reaction [TGFB1 protein results in increased expression of ACTA2 protein]] (PMID 29535048)
- [APP protein alternative form co-treated with Dexamethasone] results in decreased expression of ADAM10 mRNA (PMID 22484447)
- ginsenoside Rg1 inhibits the reaction [[APP protein alternative form co-treated with Dexamethasone] results in decreased expression of ADAM10 mRNA] (PMID 22484447)
- Huang Qi inhibits the reaction [[APP protein alternative form co-treated with Dexamethasone] results in decreased expression of ADAM10 mRNA] (PMID 22484447)
- Testosterone inhibits the reaction [Dexamethasone results in increased expression of ADH1 mRNA] (PMID 20032058)
- Mifepristone inhibits the reaction [Dexamethasone results in increased expression of ADRB2 mRNA] (PMID 9074950)
- Dexamethasone inhibits the reaction [AGT protein alternative form results in increased abundance of 6-Ketoprostaglandin F1 alpha] (PMID 4030047)
- Dexamethasone inhibits the reaction [AGT protein alternative form results in increased abundance of Dinoprostone] (PMID 4030047, 6421564)
- [Lithium Chloride co-treated with Pilocarpine] affects the reaction [Dexamethasone results in increased expression of AGTR1A protein] (PMID 32494933)
- AGTR2 protein inhibits the reaction [Dexamethasone results in decreased expression of GDNF mRNA] (PMID 30359671)
- AGTR2 protein inhibits the reaction [Dexamethasone results in decreased expression of INS1 mRNA] (PMID 32791177)
- AGTR2 protein inhibits the reaction [Dexamethasone results in decreased expression of INS2 mRNA] (PMID 32791177)
- AGTR2 protein inhibits the reaction [Dexamethasone results in decreased expression of NPHS1 mRNA] (PMID 30359671)
- AGTR2 protein inhibits the reaction [Dexamethasone results in decreased expression of NPHS2 mRNA] (PMID 30359671)
- AGTR2 protein inhibits the reaction [Dexamethasone results in decreased expression of RET mRNA] (PMID 30359671)
- [Dexamethasone co-treated with Lithium Chloride co-treated with Pilocarpine] affects the expression of AGTR2 mRNA (PMID 32494933)
- Dexamethasone promotes the reaction [NR3C1 protein binds to AGTR2 promoter] (PMID 32791177)
- Mifepristone inhibits the reaction [Dexamethasone results in decreased expression of AGTR2 mRNA] (PMID 30359671, 32791177)
- trichostatin A inhibits the reaction [Dexamethasone results in decreased expression of AGTR2 mRNA] (PMID 32791177)
- Dexamethasone promotes the reaction [Tetrachlorodibenzodioxin results in increased expression of AHR mRNA] (PMID 17690134)
- Mifepristone inhibits the reaction [Dexamethasone promotes the reaction [Tetrachlorodibenzodioxin results in increased expression of AHR mRNA]] (PMID 17690134)
- Dexamethasone inhibits the reaction [Freund's Adjuvant results in increased expression of AKR1B7 mRNA] (PMID 21149847)
- Testosterone inhibits the reaction [Dexamethasone results in increased expression of AKR1CL mRNA] (PMID 20032058)
- [Dexamethasone co-treated with beta-hydroxyisovaleric acid] results in increased phosphorylation of AKT1 protein (PMID 24124592)
- Dexamethasone inhibits the reaction [Hydrogen Sulfide results in decreased phosphorylation of AKT1 protein] (PMID 28741371)
- INS1 protein inhibits the reaction [Dexamethasone results in decreased phosphorylation of AKT1 protein] (PMID 20181797)
- Mifepristone inhibits the reaction [Dexamethasone results in decreased phosphorylation of AKT1 protein] (PMID 15187100)
- Dexamethasone inhibits the reaction [SMAD5 protein binds to AKT2 gene] (PMID 20079400)
- Dexamethasone inhibits the reaction [[CCL5 protein co-treated with Calcimycin] results in increased expression of ALOX5 protein] (PMID 18083043)
- Atorvastatin inhibits the reaction [Dexamethasone results in decreased expression of ALPL mRNA] (PMID 38971901)
- Atorvastatin inhibits the reaction [Dexamethasone results in decreased expression of ALPL protein] (PMID 38971901)
- caffeic acid phenethyl ester inhibits the reaction [Dexamethasone results in decreased expression of ALPL protein] (PMID 28363435)
- Testosterone inhibits the reaction [Dexamethasone results in increased expression of AMPD3 mRNA] (PMID 20032058)
- Dexamethasone inhibits the reaction [Freund's Adjuvant results in decreased expression of ANGPTL4 mRNA] (PMID 21149847)
- Testosterone inhibits the reaction [Dexamethasone results in increased expression of ANGPTL4 mRNA] (PMID 20032058)
- Testosterone inhibits the reaction [Dexamethasone results in decreased expression of ANK1 mRNA] (PMID 20032058)
- ANXA1 protein affects the susceptibility to Dexamethasone (PMID 15472012)
- Testosterone inhibits the reaction [Dexamethasone results in increased expression of AOX1 mRNA] (PMID 20032058)
- Testosterone inhibits the reaction [Dexamethasone results in decreased expression of APLN mRNA] (PMID 20032058)
- [fenofibric acid co-treated with Dexamethasone] results in increased expression of APOA1 mRNA (PMID 7556148)
- fenofibric acid inhibits the reaction [Dexamethasone results in increased expression of APOA1 mRNA] (PMID 7556148)
- Testosterone inhibits the reaction [Dexamethasone results in increased expression of APOC3 mRNA] (PMID 20032058)
- [APP protein alternative form co-treated with Dexamethasone] results in increased expression of APP mRNA (PMID 22484447, 22484447)
- [APP protein alternative form co-treated with Dexamethasone] results in increased expression of APP protein (PMID 22484447)
- [APP protein alternative form co-treated with Dexamethasone] results in increased expression of APP protein alternative form (PMID 22484447)
- [APP protein alternative form co-treated with Dexamethasone] results in increased expression of BACE1 mRNA (PMID 22484447)
- ginsenoside Rg1 inhibits the reaction [[APP protein alternative form co-treated with Dexamethasone] results in increased expression of APP mRNA] (PMID 22484447, 22484447)
- ginsenoside Rg1 inhibits the reaction [[APP protein alternative form co-treated with Dexamethasone] results in increased expression of APP protein] (PMID 22484447)
- ginsenoside Rg1 inhibits the reaction [[APP protein alternative form co-treated with Dexamethasone] results in increased expression of APP protein alternative form] (PMID 22484447)
- ginsenoside Rg1 inhibits the reaction [[APP protein alternative form co-treated with Dexamethasone] results in increased expression of BACE1 mRNA] (PMID 22484447)
- ginsenoside Rg1 results in decreased susceptibility to [APP protein alternative form co-treated with Dexamethasone] (PMID 22484447)
- Huang Qi inhibits the reaction [[APP protein alternative form co-treated with Dexamethasone] results in increased expression of APP mRNA] (PMID 22484447, 22484447)
- Huang Qi inhibits the reaction [[APP protein alternative form co-treated with Dexamethasone] results in increased expression of APP protein] (PMID 22484447)
- Huang Qi inhibits the reaction [[APP protein alternative form co-treated with Dexamethasone] results in increased expression of APP protein alternative form] (PMID 22484447)
- Huang Qi inhibits the reaction [[APP protein alternative form co-treated with Dexamethasone] results in increased expression of BACE1 mRNA] (PMID 22484447)
- Huang Qi results in decreased susceptibility to [APP protein alternative form co-treated with Dexamethasone] (PMID 22484447)
- bicalutamide inhibits the reaction [[Testosterone binds to AR protein] inhibits the reaction [Dexamethasone results in increased expression of DDIT4 mRNA]] (PMID 20032058)
- [Testosterone binds to AR protein] inhibits the reaction [Dexamethasone results in increased expression of DDIT4 mRNA] (PMID 20032058)
- Testosterone inhibits the reaction [Dexamethasone results in increased expression of ARG2 mRNA] (PMID 20032058)
- Testosterone inhibits the reaction [Dexamethasone results in increased expression of ART1 mRNA] (PMID 20032058)
- Testosterone inhibits the reaction [Dexamethasone results in increased expression of ART5 mRNA] (PMID 20032058)
- Testosterone inhibits the reaction [Dexamethasone results in decreased expression of ASAH2 mRNA] (PMID 20032058)
- Testosterone inhibits the reaction [Dexamethasone results in increased expression of ASS1 mRNA] (PMID 20032058)
- Testosterone inhibits the reaction [Dexamethasone results in decreased expression of ATCAY mRNA] (PMID 20032058)
- Dexamethasone inhibits the reaction [AVP protein results in increased abundance of 6-Ketoprostaglandin F1 alpha] (PMID 4030047)
- Dexamethasone inhibits the reaction [AVP protein results in increased abundance of Dinoprostone] (PMID 4030047)
- Dexamethasone inhibits the reaction [Phenylephrine results in increased secretion of AVP protein] (PMID 2271928)
- Enalapril promotes the reaction [Dexamethasone results in increased activity of AVP protein] (PMID 3346065)
- Hexamethonium promotes the reaction [Dexamethasone results in increased activity of AVP protein] (PMID 3346065)
- Mifepristone inhibits the reaction [Dexamethasone results in decreased expression of AVP mRNA] (PMID 32445661)
- Testosterone inhibits the reaction [Dexamethasone results in decreased expression of B4GALT6 mRNA] (PMID 20032058)
- fludarabine inhibits the reaction [Dexamethasone results in increased expression of BAK1 protein] (PMID 30506661)
- Testosterone inhibits the reaction [Dexamethasone results in decreased expression of BASP1 mRNA] (PMID 20032058)
- Dexamethasone inhibits the reaction [TGFB1 protein results in increased expression of BAX protein] (PMID 9790906)
- fludarabine inhibits the reaction [Dexamethasone results in increased expression of BAX protein] (PMID 30506661)
- Dexamethasone inhibits the reaction [Dehydroepiandrosterone results in increased expression of BCL2 protein] (PMID 16407456)
- fludarabine inhibits the reaction [Dexamethasone results in decreased expression of BCL2 protein] (PMID 30506661)
- Dexamethasone inhibits the reaction [Camptothecin results in decreased expression of BCL2L1 protein alternative form] (PMID 19339209)
- Dexamethasone inhibits the reaction [Dehydroepiandrosterone results in increased expression of BCL2L1 protein] (PMID 16407456)
- Doxorubicin inhibits the reaction [Dexamethasone results in increased expression of BCL2L1 protein] (PMID 17635642)
- fludarabine inhibits the reaction [Dexamethasone results in decreased expression of BCL2L1 protein] (PMID 30506661)
- Mifepristone affects the reaction [Dexamethasone inhibits the reaction [Camptothecin results in decreased expression of BCL2L1 protein alternative form]] (PMID 19339209)
- Mifepristone inhibits the reaction [Dexamethasone results in increased expression of BCL2L1 protein] (PMID 17635642)
- Testosterone inhibits the reaction [Dexamethasone results in decreased expression of BCL3 mRNA] (PMID 20032058)
- Testosterone inhibits the reaction [Dexamethasone results in decreased expression of BCR mRNA] (PMID 20032058)
- Dexamethasone inhibits the reaction [KNG1 protein binds to and results in increased activity of BDKRB1 protein] (PMID 11159707)
- BDNF protein inhibits the reaction [Dexamethasone results in decreased expression of SLC17A7 mRNA] (PMID 31518422)
- BDNF protein inhibits the reaction [Dexamethasone results in decreased expression of SLC1A1 mRNA] (PMID 31518422)
- BDNF protein inhibits the reaction [Dexamethasone results in increased expression of GAD1 mRNA] (PMID 31518422)
- Dexamethasone inhibits the reaction [Arsanilic Acid results in decreased expression of BDNF mRNA] (PMID 30628712)
- Dexamethasone inhibits the reaction [Arsanilic Acid results in decreased expression of BDNF protein] (PMID 30628712)
- Dexamethasone promotes the reaction [HDAC2 protein binds to BDNF promoter] (PMID 31518422)
- Dexamethasone promotes the reaction [NR3C1 protein binds to BDNF promoter] (PMID 31518422)
- Mifepristone inhibits the reaction [Dexamethasone inhibits the reaction [Arsanilic Acid results in decreased expression of BDNF mRNA]] (PMID 30628712)
- Mifepristone inhibits the reaction [Dexamethasone inhibits the reaction [Arsanilic Acid results in decreased expression of BDNF protein]] (PMID 30628712)
- Mifepristone inhibits the reaction [Dexamethasone results in decreased acetylation of BDNF exon] (PMID 31518422)
- Mifepristone inhibits the reaction [Dexamethasone results in decreased expression of BDNF mRNA] (PMID 31518422)
- romidepsin inhibits the reaction [Dexamethasone results in decreased acetylation of BDNF exon] (PMID 31518422)
- romidepsin inhibits the reaction [Dexamethasone results in decreased expression of BDNF mRNA] (PMID 31518422)
- [beta-glycerophosphoric acid co-treated with Ascorbic Acid co-treated with Dexamethasone] affects the expression of BGLAP mRNA (PMID 27028516)
- ginsenoside Rg3 inhibits the reaction [Dexamethasone results in decreased expression of BGLAP protein] (PMID 27387537)
- Hydrogen Peroxide affects the reaction [[beta-glycerophosphoric acid co-treated with Ascorbic Acid co-treated with Dexamethasone] affects the expression of BGLAP mRNA] (PMID 27028516)
